NAD(+) biosynthesis in Acidithiobacillus ferrooxidans (strain ATCC 23270 / DSM 14882 / CIP 104768 / NCIMB 8455) (Ferrobacillus ferrooxidans (strain ATCC 23270))

Class: Cofactor biosynthesis

Sub-pathway: deamido-NAD(+) from nicotinate D-ribonucleotide
Step 1 of 1: Probable nicotinate-nucleotide adenylyltransferase, gene nadD (AFE_2948), UniProt B7J9S1, EC 2.7.7.18
  nicotinate beta-D-ribonucleotide + ATP + H(+) = deamido-NAD(+) + diphosphate [RHEA:22860]
  Evidence for the pathway: by sequence model
